Organism: Homo sapiens
Source: GPCRdb, family

Members (5):
HCAR1, HCAR2, HCAR3, OXGR1, SUCNR1

Category: Alicarboxylic acid receptors